Hist3h2ba (histone cluster 3, H2ba)
Rattus norvegicus, PhosphoSitePlus regulatory sites

Protein type: DNA-binding
UniProt: D3ZNZ9

Modified sites with a known effect (2):
- S14 phosphorylation: TPAPKKGsKKAITKA | domain Histone | process: chromatin organization, altered; apoptosis, induced | PMID 20057502
- K15 acetylation: PAPKKGSkKAITKAQ | domain Histone | function: phosphorylation | process: apoptosis, inhibited | note: inhibits phosphorylation at S14 | PMID 20057502
